Pathway: adenosylcobalamin biosynthesis
Organism: Halobacterium salinarum (strain ATCC 29341 / DSM 671 / R1)

Class: Cofactor biosynthesis

Member: Putative cobalt transport protein CbiM, gene cbiM (OE_3319R), UniProt B0R611
  Location: Cell membrane; Multi-pass membrane protein
  Function: Part of the energy-coupling factor (ECF) transporter complex CbiMNOQ involved in cobalt import.
  Evidence for the pathway: by sequence model
Member: Cobalt transport protein CbiN, gene cbiN (OE_3318R), UniProt B0R610
  Location: Cell membrane; Multi-pass membrane protein
  Function: Part of the energy-coupling factor (ECF) transporter complex CbiMNOQ involved in cobalt import.
  Evidence for the pathway: by sequence model
Member: Probable cobyric acid synthase, gene cobQ (OE_3246F), UniProt B0R5X2
  Function: Catalyzes amidations at positions B, D, E, and G on adenosylcobyrinic A,C-diamide. NH(2) groups are provided by glutamine, and one molecule of ATP is hydrogenolyzed for each amidation.
  Evidence for the pathway: by sequence model
